Possible Homo sapiens genes, matched automatically to the figure's text: OSMR, TRADD, JAK2, TRAF2, MTOR, F8, TTR, AHSG, APOH, AGT, HPX, PELO, APCS, CRP, CP, FGA, AMBP, LAP, EN1, VWF, F2, HRG

Caption: Acute phase response pathway is shown, with differentially expressed genes (FDR ≤ 15%; difference ≥ 10%) indicated in red (down-regulated) or in green (up-regulated).
Paper: Chronic alcohol exposure alters gene expression in HepG2 cells. Sirisha Pochareddy, et al. Alcohol Clin Exp Res. ;36(6):1021-1033. PMC3336023, F3
Pathway figure: Chronic alcohol exposure alters gene expression in HepG2 cells
